MNXR168365: reaction in the MetaNetX namespace

Reaction: 3R-hydroxyeicosanoyl-[ACP] + NADP(+) = 3-oxoeicosanoyl-[ACP] + NADPH
Not balanced or not checked.

The same reaction in each source database:
- Rhea 43600: 3-oxoeicosanoyl-[ACP] + NADPH + H(+) = 3R-hydroxyeicosanoyl-[ACP] + NADP(+)
